CITED1
Type: protein
Organism: Homo sapiens
Identifier: Q99966
Protein name: Cbp/p300-interacting transactivator 1

Curated causal relations that act on it:
1. NfKb-p65/p50 (complex: NFKB1, RELA) up-regulates CITED1 by binding.
  Evidence (PMID 9660950; Homo sapiens): The transcriptional coactivator cpb/p300 associates with nf-kappa b p65 through two sites, an n-terminal domain that interacts with the c-terminal region of unphosphorylated p65, and a second domain that only interacts with p65 phosphorylated on serine 276.
2. RELA (Transcription factor p65) up-regulates CITED1 by binding; acting in NfKb-p65/p50.
  Evidence (PMID 9660950; Homo sapiens): The transcriptional coactivator cpb/p300 associates with nf-kappa b p65 through two sites, an n-terminal domain that interacts with the c-terminal region of unphosphorylated p65, and a second domain that only interacts with p65 phosphorylated on serine 276.